Influenza A Virus Replication Cycle (SBML model, repository sybila/biodivine-boolean-models) (part 4 of 4)

Publication: PMID 23081726

The replication and life cycle of the influenza virus is governed by an intricate network of intracellular regulatory events during infection, including interactions with an even more complex system of biochemical interactions of the host cell. Computational modeling and systems biology have been successfully employed to further the understanding of various biological systems, however, computational studies of the complexity of intracellular interactions during influenza infection is lacking. In this work, we present the first large-scale dynamical model of the infection and replication cycle of influenza, as well as some of its interactions with the host's signaling machinery. Specifically, we focus on and visualize the dynamics of the internalization and endocytosis of the virus, replication and translation of its genomic components, as well as the assembly of progeny virions. Simulations and analyses of the models dynamics qualitatively reproduced numerous biological phenomena discovered in the laboratory. Finally, comparisons of the dynamics of existing and proposed drugs, our results suggest that a drug targeting PB1:PA would be more efficient than existing Amantadin/Rimantaine or Zanamivir/Oseltamivir.

- cRNA_PB2 [cytosol]: level 1 if S_91 = 1 and (S_95 = 1 and S_40 = 1 or S_92 = 1 and S_95 = 1 and S_40 = 1) or S_122 = 1 and (S_92 = 1 and S_95 = 1 and S_40 = 1 or S_95 = 1 and S_40 = 1); otherwise 0
   inputs: cRNP_PB2 [cytosol] (activates), PB2_nuc [cytosol] (activates), NP_nuc [cytosol] (activates), PB1_PA_nuc [cytosol] (activates), temp_vRNP_PB2_nuc [cytosol] (activates)
   Incoming vRNP are newly formed vRNPs are able to stabilize cRNA synthesis.
- pro_vRNP_NS_M1_nuc [cytosol]: level 1 if S_103 = 1 and S_92 = 1 and S_95 = 1 and S_40 = 1 and not (S_11 = 1); otherwise 0
   inputs: vRNA_NS_M1 [cytosol] (activates), NP_nuc [cytosol] (activates), PB2_nuc [cytosol] (activates), pro_vRNP_NS_M1_cyto [cytosol] (inhibits), PB1_PA_nuc [cytosol] (activates)
   vRNP formation requires all three polymerase subunits and vRNA bound to NP. As more vRNPs enter the cytoplasm, less vRNPs are localized in the nucleus.
- mRNA_HA_cyto [cytosol]: level 1 if S_13 = 1; otherwise 0
   inputs: mRNA_HA_nuc [cytosol] (activates)
   mRNA_HA_nuc activates mRNA_HA_cyto.
- pro_vRNP_NP_M1_cyto [cytosol]: level 1 if S_39 = 1 and S_54 = 1 and S_22 = 1; otherwise 0
   inputs: pro_vRNP_NP_M1_nuc [cytosol] (activates), NS2_cyto [cytosol] (activates), NS2_CellularFactor [cytosol] (activates)
   progeny vRNP are exported from the nucleus into the cytoplasm mediated by NS2 and its cognate cellular factor.
- vRNA_NS [cytosol]: level 1 if S_96 = 1; otherwise 0
   inputs: cRNA_NS [cytosol] (activates)
   cRNA leads to vRNA replication [1],
- IVA_HA1_HA2 [cytosol]: level 1 if S_37 = 1; otherwise 0
   inputs: Viral_Dose [extracellular] (activates)
   In this version of the influeza A model, proteases listed in the previous page are assumed to be present to successfully cleave HA. Future versions of the model will incorporate host proteases specific to HA cleavage.
- vRNA_PA_M1 [cytosol]: level 1 if S_10 = 1 and S_23 = 1; otherwise 0
   inputs: M1_nuc [cytosol] (activates), vRNA_PA [cytosol] (activates)
   The vRNA:M1 complex requires both M1 and vRNA localized in the nucleus.
- pro_vRNP_M_M1_nuc [cytosol]: level 1 if S_128 = 1 and S_92 = 1 and S_95 = 1 and S_40 = 1 and not (S_56 = 1); otherwise 0
   inputs: NP_nuc [cytosol] (activates), PB2_nuc [cytosol] (activates), pro_vRNP_M_M1_cyto [cytosol] (inhibits), vRNA_M_M1 [cytosol] (activates), PB1_PA_nuc [cytosol] (activates)
   vRNP formation requires all three polymerase subunits and vRNA bound to NP. As more vRNPs enter the cytoplasm, less vRNPs are localized in the nucleus.
- pro_vRNP_PB2_M1_nuc [cytosol]: level 1 if S_21 = 1 and S_92 = 1 and S_95 = 1 and S_40 = 1 and not (S_83 = 1); otherwise 0
   inputs: vRNA_PB2_M1 [cytosol] (activates), NP_nuc [cytosol] (activates), PB2_nuc [cytosol] (activates), PB1_PA_nuc [cytosol] (activates), pro_vRNP_PB2_M1_cyto [cytosol] (inhibits)
   vRNP formation requires all three polymerase subunits and vRNA bound to NP. As more vRNPs enter the cytoplasm, less vRNPs are localized in the nucleus.
- par_vRNP_NA_cyto [cytosol]: level 1 if S_115 = 1; otherwise 0
   inputs: IVA_LE [cytosol] (activates)
   After entering the late endosome, vRNPs are released into the cytoplasm.
- PB1_cyto [cytosol]: level 1 if S_46 = 1 and not (S_9 = 1); otherwise 0
   inputs: PB1_Inhibitor [extracellular] (inhibits), mRNA_PB1_cyto [cytosol] (activates)
   mRNA is translated in the cytoplasm by host ribosomes.
- mRNA_PA_nuc [cytosol]: level 1 if S_98 = 1; otherwise 0
   inputs: temp_vRNP_PA_nuc [cytosol] (activates)
   vRNA transcribes mRNA.
- mRNA_M2_nuc [cytosol]: level 1 if S_126 = 1; otherwise 0
   inputs: temp_vRNP_M_nuc [cytosol] (activates)
   vRNA transcribes mRNA.
- cRNA_NP [cytosol]: level 1 if S_109 = 1 and (S_95 = 1 and S_40 = 1 or S_92 = 1 and S_95 = 1 and S_40 = 1) or S_20 = 1 and (S_95 = 1 and S_40 = 1 or S_92 = 1 and S_95 = 1 and S_40 = 1); otherwise 0
   inputs: PB2_nuc [cytosol] (activates), NP_nuc [cytosol] (activates), PB1_PA_nuc [cytosol] (activates), cRNP_NP [cytosol] (activates), temp_vRNP_NP_nuc [cytosol] (activates)
   Incoming vRNP are newly formed vRNPs are able to stabilize cRNA synthesis.
- cRNP_NS [cytosol]: level 1 if S_96 = 1 and S_92 = 1 and S_95 = 1 and S_40 = 1; otherwise 0
   inputs: NP_nuc [cytosol] (activates), PB2_nuc [cytosol] (activates), PB1_PA_nuc [cytosol] (activates), cRNA_NS [cytosol] (activates)
   cRNP formation requires cRNA, NP, PB1, PA, and PB2 [1].
- pro_vRNP_PB2_M1_cyto [cytosol]: level 1 if S_76 = 1 and S_54 = 1 and S_22 = 1; otherwise 0
   inputs: NS2_cyto [cytosol] (activates), NS2_CellularFactor [cytosol] (activates), pro_vRNP_PB2_M1_nuc [cytosol] (activates)
   progeny vRNP are exported from the nucleus into the cytoplasm mediated by NS2 and its cognate cellular factor.
- cRNA_HA [cytosol]: level 1 if S_130 = 1 and (S_95 = 1 and S_40 = 1 or S_92 = 1 and S_95 = 1 and S_40 = 1) or S_33 = 1 and (S_95 = 1 and S_40 = 1 or S_92 = 1 and S_95 = 1 and S_40 = 1); otherwise 0
   inputs: PB2_nuc [cytosol] (activates), NP_nuc [cytosol] (activates), cRNP_HA [cytosol] (activates), temp_vRNP_HA_nuc [cytosol] (activates), PB1_PA_nuc [cytosol] (activates)
   Incoming vRNP are newly formed vRNPs are able to stabilize cRNA synthesis.
- Raf [cytosol]: level 1 if S_59 = 1 and S_101 = 1; otherwise 0
   inputs: PKC [cytosol] (activates), Infected [cytosol] (activates)
   Hemagglutinin accumulation on cellular membrane is an important requirement for MAPK activation via PKC.  This is a late phase activation possibly representing a mechanism that coordinated vRNP export when all viral components are ready [1]. For this reason a node representing late phase infection 'Infected' was included as a prerequisite for PKC mediated activation of Raf.
- mRNA_NS2_cyto [cytosol]: level 1 if S_62 = 1; otherwise 0
   inputs: mRNA_NS2_nuc [cytosol] (activates)
   mRNA_HA_nuc activates mRNA_HA_cyto.
- PIP2 [cytosol]: level 1 if S_63 = 1; otherwise 0
   inputs: PI3K [cytosol] (activates)
- mRNA_PA_cyto [cytosol]: level 1 if S_79 = 1; otherwise 0
   inputs: mRNA_PA_nuc [cytosol] (activates)
   mRNA_HA_nuc activates mRNA_HA_cyto.
- temp_vRNP_PB1_nuc [cytosol]: level 1 if S_121 = 1 and S_92 = 1 and S_95 = 1 and S_40 = 1 or S_55 = 1; otherwise 0
   inputs: vRNA_PB1 [cytosol] (activates), NP_nuc [cytosol] (activates), PB2_nuc [cytosol] (activates), par_vRNP_PB1_cyto [cytosol] (activates), PB1_PA_nuc [cytosol] (activates)
   Incoming vRNPs or newly synthesized vRNPs are able to act as a template for transcription/translation. Newly synthesized vRNPs require NP, PB1, PA, PB2, and RNA.
- RTK [cytosol]: level 1 if S_5 = 1 and not (S_117 = 1 or S_73 = 1); otherwise 0
   inputs: RTK_Inhibitor [extracellular] (inhibits), Methyl_Beta_Cyclodextrin [extracellular] (inhibits), IVA_SialicAcid [cytosol] (activates)
   Multivalent binding of influenza A to Sialic Acid ('IVA_SialicAcid') is sufficient for receptor tyrosine kinase (RTK) activation. Disruption of lipid raft domains, the signaling platform for RTK activation, by Methyl Beta Cyclodextrin or direct inhibition of RTK by RTK inhibitors such as genistein causes significantly reduced virus uptake. Negative regulators of RTK (the inhibitors) are dominant over positive regulators (Influenza binding sialic acid) because treatment of cells with inhibitors before infection caused reduced RTK activation.
- cRNP_PB2 [cytosol]: level 1 if S_67 = 1 and S_92 = 1 and S_95 = 1 and S_40 = 1; otherwise 0
   inputs: NP_nuc [cytosol] (activates), PB2_nuc [cytosol] (activates), PB1_PA_nuc [cytosol] (activates), cRNA_PB2 [cytosol] (activates)
   cRNP formation requires cRNA, NP, PB1, PA, and PB2 [1].
- NP_nuc [cytosol]: level 1 if S_38 = 1; otherwise 0
   inputs: NP_cyto [cytosol] (activates)
   NP from cytoplasm enter the nucleus.
- pro_vRNP_NA_M1_nuc [cytosol]: level 1 if S_60 = 1 and S_92 = 1 and S_95 = 1 and S_40 = 1 and not (S_114 = 1); otherwise 0
   inputs: pro_vRNP_NA_M1_cyto [cytosol] (inhibits), NP_nuc [cytosol] (activates), PB2_nuc [cytosol] (activates), PB1_PA_nuc [cytosol] (activates), vRNA_NA_M1 [cytosol] (activates)
   vRNP formation requires all three polymerase subunits and vRNA bound to NP. As more vRNPs enter the cytoplasm, less vRNPs are localized in the nucleus.
- PB2_cyto [cytosol]: level 1 if S_125 = 1; otherwise 0
   inputs: mRNA_PB2_cyto [cytosol] (activates)
   mRNA is translated in the cytoplasm by host ribosomes.
- PB2_nuc [cytosol]: level 1 if S_94 = 1; otherwise 0
   inputs: PB2_cyto [cytosol] (activates)
   PB2 is imported into the nucleus.
- cRNA_NS [cytosol]: level 1 if S_82 = 1 and (S_92 = 1 and S_95 = 1 and S_40 = 1 or S_95 = 1 and S_40 = 1) or S_29 = 1 and (S_95 = 1 and S_40 = 1 or S_92 = 1 and S_95 = 1 and S_40 = 1); otherwise 0
   inputs: NP_nuc [cytosol] (activates), PB2_nuc [cytosol] (activates), cRNP_NS [cytosol] (activates), temp_vRNP_NS_nuc [cytosol] (activates), PB1_PA_nuc [cytosol] (activates)
   Incoming vRNP are newly formed vRNPs are able to stabilize cRNA synthesis.
- vRNA_NA [cytosol]: level 1 if S_66 = 1; otherwise 0
   inputs: cRNA_NA [cytosol] (activates)
   cRNA leads to vRNA replication [1],
- temp_vRNP_PA_nuc [cytosol]: level 1 if S_10 = 1 and S_92 = 1 and S_95 = 1 and S_40 = 1 or S_15 = 1; otherwise 0
   inputs: NP_nuc [cytosol] (activates), PB2_nuc [cytosol] (activates), PB1_PA_nuc [cytosol] (activates), par_vRNP_PA_cyto [cytosol] (activates), vRNA_PA [cytosol] (activates)
   Incoming vRNPs or newly synthesized vRNPs are able to act as a template for transcription/translation. Newly synthesized vRNPs require NP, PB1, PA, PB2, and RNA.
- cRNA_M [cytosol]: level 1 if S_7 = 1 and (S_95 = 1 and S_40 = 1 or S_92 = 1 and S_95 = 1 and S_40 = 1) or S_126 = 1 and (S_92 = 1 and S_95 = 1 and S_40 = 1 or S_95 = 1 and S_40 = 1); otherwise 0
   inputs: PB2_nuc [cytosol] (activates), NP_nuc [cytosol] (activates), cRNP_M [cytosol] (activates), PB1_PA_nuc [cytosol] (activates), temp_vRNP_M_nuc [cytosol] (activates)
   Incoming vRNP are newly formed vRNPs are able to stabilize cRNA synthesis.
- vRNA_NP_M1 [cytosol]: level 1 if S_18 = 1 and S_23 = 1; otherwise 0
   inputs: M1_nuc [cytosol] (activates), vRNA_NP [cytosol] (activates)
   The vRNA:M1 complex requires both M1 and vRNA localized in the nucleus.
- Infected [cytosol]: level 1 if S_5 = 1 and S_130 = 1; otherwise 0
   inputs: cRNP_HA [cytosol] (activates), IVA_SialicAcid [cytosol] (activates)
   Initiation of virus binding and establishing the replication cycle is necessary for the cell to become successfully infected.
- mRNA_M1_cyto [cytosol]: level 1 if S_35 = 1; otherwise 0
   inputs: mRNA_M1_nuc [cytosol] (activates)
   mRNA_HA_nuc activates mRNA_HA_cyto.
- vRNA_NS_M1 [cytosol]: level 1 if S_71 = 1 and S_23 = 1; otherwise 0
   inputs: vRNA_NS [cytosol] (activates), M1_nuc [cytosol] (activates)
   The vRNA:M1 complex requires both M1 and vRNA localized in the nucleus.
- Progeny_Virion [cytosol]: level 1 if S_28 = 1 and S_42 = 1 and S_114 = 1 and S_17 = 1 and S_70 = 1 and S_24 = 1 and S_56 = 1 and S_11 = 1 and S_83 = 1 and S_49 = 1 and S_111 = 1; otherwise 0
   inputs: HA_LipidRafts [cytosol] (activates), pro_vRNP_NA_M1_cyto [cytosol] (activates), M2_cyto [cytosol] (activates), pro_vRNP_NP_M1_cyto [cytosol] (activates), pro_vRNP_HA_M1_cyto [cytosol] (activates), pro_vRNP_M_M1_cyto [cytosol] (activates), pro_vRNP_NS_M1_cyto [cytosol] (activates), NA_LipidRafts [cytosol] (activates), pro_vRNP_PB2_M1_cyto [cytosol] (activates), pro_vRNP_PA_M1_cyto [cytosol] (activates), pro_vRNP_PB1_M1_cyto [cytosol] (activates)
   Of the 11 proteins encoded by influenza’s 8 gene segments, 8 are assembled into progeny virions (Lamb & Krug, 2001). The viral envelope is made up of HA, NA, and the M2 ion channel protein. Within the envelope M1 provides the frame of the virus and connects
- pro_vRNP_HA_M1_nuc [cytosol]: level 1 if S_123 = 1 and S_92 = 1 and S_95 = 1 and S_40 = 1 and not (S_24 = 1); otherwise 0
   inputs: NP_nuc [cytosol] (activates), PB2_nuc [cytosol] (activates), pro_vRNP_HA_M1_cyto [cytosol] (inhibits), PB1_PA_nuc [cytosol] (activates), vRNA_HA_M1 [cytosol] (activates)
   vRNP formation requires all three polymerase subunits and vRNA bound to NP. As more vRNPs enter the cytoplasm, less vRNPs are localized in the nucleus.
- par_vRNP_HA_cyto [cytosol]: level 1 if S_115 = 1; otherwise 0
   inputs: IVA_LE [cytosol] (activates)
   After entering the late endosome, vRNPs are released into the cytoplasm.
- vRNA_PB1_M1 [cytosol]: level 1 if S_121 = 1 and S_23 = 1; otherwise 0
   inputs: vRNA_PB1 [cytosol] (activates), M1_nuc [cytosol] (activates)
   The vRNA:M1 complex requires both M1 and vRNA localized in the nucleus.
- mRNA_NA_nuc [cytosol]: level 1 if S_26 = 1; otherwise 0
   inputs: temp_vRNP_NA_nuc [cytosol] (activates)
   vRNA transcribes mRNA.
- temp_vRNP_NP_nuc [cytosol]: level 1 if S_18 = 1 and S_92 = 1 and S_95 = 1 and S_40 = 1 or S_112 = 1; otherwise 0
   inputs: NP_nuc [cytosol] (activates), PB2_nuc [cytosol] (activates), par_vRNP_NP_cyto [cytosol] (activates), vRNA_NP [cytosol] (activates), PB1_PA_nuc [cytosol] (activates)
   Incoming vRNPs or newly synthesized vRNPs are able to act as a template for transcription/translation. Newly synthesized vRNPs require NP, PB1, PA, PB2, and RNA.
- ERK [cytosol]: level 1 if S_32 = 1; otherwise 0
   inputs: MEK [cytosol] (activates)
   MEK phosphorylates and activated ERK.
- pro_vRNP_PB1_M1_cyto [cytosol]: level 1 if S_34 = 1 and S_54 = 1 and S_22 = 1; otherwise 0
   inputs: NS2_cyto [cytosol] (activates), pro_vRNP_PB1_M1_nuc [cytosol] (activates), NS2_CellularFactor [cytosol] (activates)
   progeny vRNP are exported from the nucleus into the cytoplasm mediated by NS2 and its cognate cellular factor.
- par_vRNP_NP_cyto [cytosol]: level 1 if S_115 = 1; otherwise 0
   inputs: IVA_LE [cytosol] (activates)
   After entering the late endosome, vRNPs are released into the cytoplasm.
- NA_cyto [cytosol]: level 1 if S_64 = 1; otherwise 0
   inputs: mRNA_NA_cyto [cytosol] (activates)
   mRNA is translated in the cytoplasm by host ribosomes.
- pro_vRNP_NA_M1_cyto [cytosol]: level 1 if S_93 = 1 and S_54 = 1 and S_22 = 1; otherwise 0
   inputs: NS2_cyto [cytosol] (activates), pro_vRNP_NA_M1_nuc [cytosol] (activates), NS2_CellularFactor [cytosol] (activates)
   progeny vRNP are exported from the nucleus into the cytoplasm mediated by NS2 and its cognate cellular factor.
- IVA_LE [cytosol]: level 1 if S_1 = 1 and S_59 = 1 and not (S_57 = 1); otherwise 0
   inputs: IVA_ME [cytosol] (activates), PKC [cytosol] (activates), M2_inhibitor [extracellular] (inhibits)
   Maturing endosome ('IVA_ME') leads to late endosome formation ('IVA_LE') both containing the incoming influenza A virus. Late endosome formation requires PKC and thus the "AND" relationship between 'IVA_ME' and 'PKC'. M2 inhibitors ('M2_inhibitor) such as Amantadine/Rimantadine block the ion channel activity of M2 and prevent vRNP entry into the cytoplasm (instead vRNP is bound to M1). This inhibition is not related to endosome formation and thus is independent (as well as dominant) over all positive regulators.
- cRNP_NA [cytosol]: level 1 if S_66 = 1 and S_92 = 1 and S_95 = 1 and S_40 = 1; otherwise 0
   inputs: NP_nuc [cytosol] (activates), PB2_nuc [cytosol] (activates), cRNA_NA [cytosol] (activates), PB1_PA_nuc [cytosol] (activates)
   cRNP is the ribonucleoprotein encapsulating the complementary viral RNA. The ribonucleoprotein consists of the heterotrimeric polymerase subunit consisting of PB1, PB2, and PA. Stabilization of replication is stabilized by an intermediate cRNP [1]. The negative sense vRNA is copied to positive sense c
- cRNP_PB1 [cytosol]: level 1 if S_131 = 1 and S_92 = 1 and S_95 = 1 and S_40 = 1; otherwise 0
   inputs: NP_nuc [cytosol] (activates), PB2_nuc [cytosol] (activates), cRNA_PB1 [cytosol] (activates), PB1_PA_nuc [cytosol] (activates)
   cRNP formation requires cRNA, NP, PB1, PA, and PB2 [1].
- M1_cyto [cytosol]: level 1 if S_102 = 1; otherwise 0
   inputs: mRNA_M1_cyto [cytosol] (activates)
   Electron micrograph experiments by Rulgrok et.al. demonstrated that M1 is not membrane inserted but is membrane associated through electrostatic interactions (Ruigrok et al., 2000). Furthermore, detergent treatment experiments by Ali et.al. have indicated M1 interacts with HA and NA (Ali, Avalos, Ponimaskin, & Nayak, 2000). M1 is able to oligomerize and associate with vRNP via NP (Noton et al., 2007; Ye, Liu, Offringa, McInnis, & Levandowski, 1999). All enveloped proteins (HA,NA,M2) are transported to the apical surface of polarized cells (Whittaker, 2001). Taken together, these observ
- vRNA_PB2 [cytosol]: level 1 if S_67 = 1; otherwise 0
   inputs: cRNA_PB2 [cytosol] (activates)
   cRNA leads to vRNA replication [1],
- vRNA_PB1 [cytosol]: level 1 if S_131 = 1; otherwise 0
   inputs: cRNA_PB1 [cytosol] (activates)
   cRNA leads to vRNA replication [1],
- temp_vRNP_PB2_nuc [cytosol]: level 1 if S_120 = 1 and (S_92 = 1 or S_95 = 1 or S_40 = 1) or S_127 = 1; otherwise 0
   inputs: NP_nuc [cytosol] (activates), PB2_nuc [cytosol] (activates), vRNA_PB2 [cytosol] (activates), par_vRNP_PB2_cyto [cytosol] (activates), PB1_PA_nuc [cytosol] (activates)
   Incoming vRNPs or newly synthesized vRNPs are able to act as a template for transcription/translation. Newly synthesized vRNPs require NP, PB1, PA, PB2, and RNA.
- vRNA_HA_M1 [cytosol]: level 1 if S_8 = 1 and S_23 = 1; otherwise 0
   inputs: M1_nuc [cytosol] (activates), vRNA_HA [cytosol] (activates)
   The vRNA:M1 complex requires both M1 and vRNA localized in the nucleus.
- IVA_SialicAcid_CCV [cytosol]: level 1 if S_50 = 1; otherwise 0
   inputs: IVA_SialicAcid_CCP [cytosol] (activates)
   Influenza viruses bound to sialic acid within clathrin coated vesicles (represented by 'IVA_SialicAcid_CCP') lead to the formation of clathrin coated vesicles. All prerequisite proteins (ie: adaptors) are assumed to be present.
- mRNA_PB2_cyto [cytosol]: level 1 if S_43 = 1; otherwise 0
   inputs: mRNA_PB2_nuc [cytosol] (activates)
   mRNA_HA_nuc activates mRNA_HA_cyto.
- temp_vRNP_M_nuc [cytosol]: level 1 if S_6 = 1 or S_53 = 1 and S_92 = 1 and S_95 = 1 and S_40 = 1; otherwise 0
   inputs: NP_nuc [cytosol] (activates), PB2_nuc [cytosol] (activates), PB1_PA_nuc [cytosol] (activates), par_vRNP_M_cyto [cytosol] (activates), vRNA_M [cytosol] (activates)
   Incoming vRNPs or newly synthesized vRNPs are able to act as a template for transcription/translation. Newly synthesized vRNPs require NP, PB1, PA, PB2, and RNA.
- par_vRNP_PB2_cyto [cytosol]: level 1 if S_115 = 1; otherwise 0
   inputs: IVA_LE [cytosol] (activates)
   After entering the late endosome, vRNPs are released into the cytoplasm.
- vRNA_M_M1 [cytosol]: level 1 if S_53 = 1 and S_23 = 1; otherwise 0
   inputs: M1_nuc [cytosol] (activates), vRNA_M [cytosol] (activates)
   The vRNA:M1 complex requires both M1 and vRNA localized in the nucleus.
- cRNA_PA [cytosol]: level 1 if S_98 = 1 and (S_95 = 1 and S_40 = 1 or S_92 = 1 and S_95 = 1 and S_40 = 1) or S_41 = 1 and (S_95 = 1 and S_40 = 1 or S_92 = 1 and S_95 = 1 and S_40 = 1); otherwise 0
   inputs: temp_vRNP_PA_nuc [cytosol] (activates), PB2_nuc [cytosol] (activates), NP_nuc [cytosol] (activates), cRNP_PA [cytosol] (activates), PB1_PA_nuc [cytosol] (activates)
   Incoming vRNP are newly formed vRNPs are able to stabilize cRNA synthesis.
- cRNP_HA [cytosol]: level 1 if S_84 = 1 and S_92 = 1 and S_95 = 1 and S_40 = 1; otherwise 0
   inputs: cRNA_HA [cytosol] (activates), NP_nuc [cytosol] (activates), PB2_nuc [cytosol] (activates), PB1_PA_nuc [cytosol] (activates)
   cRNP formation requires cRNA, NP, PB1, PA, and PB2 [1].
- cRNA_PB1 [cytosol]: level 1 if S_118 = 1 and (S_95 = 1 and S_40 = 1 or S_92 = 1 and S_95 = 1 and S_40 = 1) or S_89 = 1 and (S_92 = 1 and S_95 = 1 and S_40 = 1 or S_95 = 1 and S_40 = 1); otherwise 0
   inputs: PB2_nuc [cytosol] (activates), NP_nuc [cytosol] (activates), cRNP_PB1 [cytosol] (activates), temp_vRNP_PB1_nuc [cytosol] (activates), PB1_PA_nuc [cytosol] (activates)
   Incoming vRNP are newly formed vRNPs are able to stabilize cRNA synthesis.